CTP biosynthesis via salvage pathway in Bacillus cereus (strain 03BB102)

Class: Pyrimidine metabolism

Sub-pathway: CTP from cytidine
Step 1 of 3: Uridine kinase, gene udk (BCA_4492), UniProt C1ESS5, EC 2.7.1.48
  uridine + ATP = UMP + ADP + H(+) [RHEA:16825]
  cytidine + ATP = CMP + ADP + H(+) [RHEA:24674]
  Location: Cytoplasm
  Evidence for the pathway: by sequence model
